Direct Yellow 4 dye
Rattus norvegicus, Comparative Toxicogenomics Database, MeSH C059622

Effects on cell and tissue processes:
- Direct Yellow 4 dye analog results in decreased L-glutamate import, in Synaptic Vesicles (PMID 28255754)
- Direct Yellow 4 dye analog affects postsynaptic signal transduction, in Hippocampus, Neurons, Cells, Cultured (PMID 28255754)
